Pathway: peptidoglycan biosynthesis
Organism: Streptococcus pyogenes serotype M12 (strain MGAS9429)

Class: Cell wall biogenesis

Member: D-alanine--D-alanine ligase, gene ddl (MGAS9429_Spy1205), UniProt Q1JL27, EC 6.3.2.4
  2 D-alanine + ATP = D-alanyl-D-alanine + ADP + phosphate + H(+) [RHEA:11224]
  Cofactors: Mg(2+), Mn(2+)
  Location: Cytoplasm
  Evidence for the pathway: by sequence model
Member: Phospho-N-acetylmuramoyl-pentapeptide-transferase, gene mraY (MGAS9429_Spy1362), UniProt Q1JKM0, EC 2.7.8.13
  UDP-N-acetyl-alpha-D-muramoyl-L-alanyl-gamma-D-glutamyl-L-lysyl-D-alanyl-D-alanine + di-trans,octa-cis-undecaprenyl phosphate = Mur2Ac(oyl-L-Ala-gamma-D-Glu-L-Lys-D-Ala-D-Ala)-di-trans,octa-cis-undecaprenyl diphosphate + UMP [RHEA:21920]
  Cofactors: Mg(2+)
  Location: Cell membrane; Multi-pass membrane protein
  Function: Catalyzes the initial step of the lipid cycle reactions in the biosynthesis of the cell wall peptidoglycan: transfers peptidoglycan precursor phospho-MurNAc-pentapeptide from UDP-MurNAc-pentapeptide onto the lipid carrier undecaprenyl phosphate, yielding undecaprenyl-pyrophosphoryl-MurNAc-pentapeptide, known as lipid I.
  Evidence for the pathway: by sequence model
Member: UDP-N-acetylenolpyruvoylglucosamine reductase, gene murB (MGAS9429_Spy0944), UniProt Q1JLT8, EC 1.3.1.98
  UDP-N-acetyl-alpha-D-muramate + NADP(+) = UDP-N-acetyl-3-O-(1-carboxyvinyl)-alpha-D-glucosamine + NADPH + H(+) [RHEA:12248]
  Cofactors: FAD
  Location: Cytoplasm
  Evidence for the pathway: by sequence model
Member: UDP-N-acetylmuramate--L-alanine ligase, gene murC (MGAS9429_Spy0290), UniProt Q1JNC1, EC 6.3.2.8
  UDP-N-acetyl-alpha-D-muramate + L-alanine + ATP = UDP-N-acetyl-alpha-D-muramoyl-L-alanine + ADP + phosphate + H(+) [RHEA:23372]
  Location: Cytoplasm
  Evidence for the pathway: by sequence model
Member: UDP-N-acetylmuramoylalanine--D-glutamate ligase, gene murD (MGAS9429_Spy1248), UniProt Q1JKY4, EC 6.3.2.9
  UDP-N-acetyl-alpha-D-muramoyl-L-alanine + D-glutamate + ATP = UDP-N-acetyl-alpha-D-muramoyl-L-alanyl-D-glutamate + ADP + phosphate + H(+) [RHEA:16429]
  Location: Cytoplasm
  Function: Cell wall formation. Catalyzes the addition of glutamate to the nucleotide precursor UDP-N-acetylmuramoyl-L-alanine (UMA).
  Evidence for the pathway: by sequence model
Member: UDP-N-acetylmuramoyl-L-alanyl-D-glutamate--L-lysine ligase, gene murE (MGAS9429_Spy0324), UniProt Q1JN87, EC 6.3.2.7
  UDP-N-acetyl-alpha-D-muramoyl-L-alanyl-D-glutamate + L-lysine + ATP = UDP-N-acetyl-alpha-D-muramoyl-L-alanyl-gamma-D-glutamyl-L-lysine + ADP + phosphate + H(+) [RHEA:17969]
  Location: Cytoplasm
  Function: Catalyzes the addition of L-lysine to the nucleotide precursor UDP-N-acetylmuramoyl-L-alanyl-D-glutamate (UMAG) in the biosynthesis of bacterial cell-wall peptidoglycan.
  Evidence for the pathway: by sequence model
Member: UDP-N-acetylglucosamine--N-acetylmuramyl-(pentapeptide) pyrophosphoryl-undecaprenol N-acetylglucosamine transferase, gene murG (MGAS9429_Spy1247), UniProt Q1JKY5, EC 2.4.1.227
  Mur2Ac(oyl-L-Ala-gamma-D-Glu-L-Lys-D-Ala-D-Ala)-di-trans,octa-cis-undecaprenyl diphosphate + UDP-N-acetyl-alpha-D-glucosamine = beta-D-GlcNAc-(1->4)-Mur2Ac(oyl-L-Ala-gamma-D-Glu-L-Lys-D-Ala-D-Ala)-di-trans,octa-cis-undecaprenyl diphosphate + UDP + H(+) [RHEA:23192]
  Location: Cell membrane; Peripheral membrane protein; Cytoplasmic side
  Evidence for the pathway: by sequence model
Member: Glutamate racemase, gene murI (MGAS9429_Spy0302), UniProt Q1JNA9, EC 5.1.1.3
  L-glutamate = D-glutamate [RHEA:12813]
  Function: Provides the (R)-glutamate required for cell wall biosynthesis.
  Evidence for the pathway: by sequence model
